Organism: Homo sapiens

Complexes listed under this subunit:
[this subunit] x4 [PDB; PDB:5tsu, PDB:3elp, PDB:3cog, PDB:6ovg, PDB:6nba, PDB:5eig, PDB:5tt2, PDB:2nmp]

Subunit: CTH